L-fucose degradation in Salmonella enteritidis PT4 (strain P125109)

Class: Carbohydrate degradation

Sub-pathway: L-lactaldehyde and glycerone phosphate from L-fucose
Step 1 of 3: L-fucose isomerase, gene fucI (SEN2820), UniProt B5QWR0, EC 5.3.1.25
  L-fucose = L-fuculose [RHEA:17233]
  Cofactors: Mn(2+)
  Location: Cytoplasm
  Evidence for the pathway: by sequence model
